EC 4.2.3.B19: (-)-beta-curcumene synthase (BRENDA)
Reaction: (2Z,6E)-farnesyl diphosphate = (-)-beta-curcumene + diphosphate
Class: Lyases > Carbon-oxygen lyases > Acting on phosphates

Protein in Nicotiana tabacum: studied in [Noel 2010]; recombinant enzyme [Faraldos 2010]
Natural substrates and products in Nicotiana tabacum: (2Z,6E)-farnesyl diphosphate -> (-)-beta-curcumene + diphosphate [Noel 2010]; (2Z,6E)-farnesyl diphosphate -> (-)-beta-curcumene + diphosphate (formation of seven bisabolyl-derived sesquiterpenes through the intermediacy of a common (7R)-beta-bisabolyl cation, (+)-2-epiprezizaene (44%) is the major product, (-)-alpha-cedrene (21.5%), (R)-(-)-beta-curcumene (15.5%), alpha-acoradiene (3.9%), 4-epi-alpha-acoradiene (1.3%), and equal amounts of alpha-bisabolol (1.8%) and epi-alpha-bisabolol (1.8%). The enzyme may be able to exploit the low natural levels (3-14%) of (2Z,6E)-farnesyl diphosphate generated by farnesyl diphosphate synthases to produce a different array of sesquiterpenes in vivo. If the concentration of (2E,2E)-farnesyl diphosphate is depleted by its diversion into biosynthesis of phytosterols, farnesylated proteins, or diterpenes, the enzyme would be capable of utilizing (2Z,6E)-farnesyl diphosphate in its place) [Faraldos 2010]
Substrates and products in Nicotiana tabacum: (2Z,6E)-farnesyl diphosphate -> (-)-beta-curcumene + diphosphate (formation of seven bisabolyl-derived sesquiterpenes through the intermediacy of a common (7R)-beta-bisabolyl cation, (+)-2-epiprezizaene (44%) is the major product, (-)-alpha-cedrene (21.5%), (R)-(-)-beta-curcumene (15.5%), alpha-acoradiene (3.9%), 4-epi-alpha-acoradiene (1.3%), and equal amounts of alpha-bisabolol (1.8%) and epi-alpha-bisabolol (1.8%)) [Faraldos 2010]
KM in Nicotiana tabacum: 0.00797 mM for (2Z,6E)-farnesyl diphosphate (pH 7.5, 22°C, promiscuous mutant enzyme M4) [Noel 2010]; 0.01403 mM for (2Z,6E)-farnesyl diphosphate (pH 7.5, 22°C, wild-type enzyme) [Noel 2010]; 0.01403 mM for (2Z,6E)-farnesyl diphosphate (pH 7.5, 22°C) [Faraldos 2010]
kcat in Nicotiana tabacum: 0.077 s-1 for (2Z,6E)-farnesyl diphosphate (pH 7.5, 22°C, promiscuous mutant enzyme M4) [Noel 2010]; 0.095 s-1 for (2Z,6E)-farnesyl diphosphate (pH 7.5, 22°C, wild-type enzyme) [Noel 2010]; 0.095 s-1 for (2Z,6E)-farnesyl diphosphate (pH 7.5, 22°C) [Faraldos 2010]
kcat/KM in Nicotiana tabacum: 6.77 mM-1 s-1 for (2Z,6E)-farnesyl diphosphate (pH 7.5, 22°C, wild-type enzyme) [Noel 2010]; 9.66 mM-1 s-1 for (2Z,6E)-farnesyl diphosphate (pH 7.5, 22°C, promiscuous mutant enzyme M4) [Noel 2010]; 6.77 mM-1 s-1 for (2Z,6E)-farnesyl diphosphate (pH 7.5, 22°C) [Faraldos 2010]
pH optimum in Nicotiana tabacum: 7.5 (assay at) [Faraldos 2010]
Temperature optimum in Nicotiana tabacum: 22 °C (assay at) [Faraldos 2010]
Crystal structure in Nicotiana tabacum: hanging drop method, crystallographic analyses of wild-type enzyme and a promiscuous mutant, with unreactive 2-fluoro analogues ((2E,6E)-2-fluorofarnesyl diphosphate and (2Z,6E)-2-fluorofarnesyl diphosphate) of (2E,6E)- and (2Z,6E)-farnesyl diphosphate reveals catalytically relevant binding modes and distinct farnesyl chain topologies that are consistent with preorganization by the active-site for cisoid or transoid cyclization [Noel 2010]

References:
[Noel 2010] Noel, J.P.; Dellas, N.; Faraldos, J.A.; Zhao, M.; Hess, B.A.; Smentek, L.; Coates, R.M.; OMaille, P.E. Structural elucidation of cisoid and transoid cyclization pathways of a sesquiterpene synthase using 2-fluorofarnesyl diphosphates (2010), ACS Chem. Biol., 5, 377-392.
[Faraldos 2010] Faraldos, J.A.; OMaille, P.E.; Dellas, N.; Noel, J.P.; Coates, R.M. Bisabolyl-derived sesquiterpenes from tobacco 5-epi-aristolochene synthase-catalyzed cyclization of (2Z,6E)-farnesyl diphosphate (2010), J. Am. Chem. Soc., 132, 4281-4289.